furegrelate
Rattus norvegicus, Comparative Toxicogenomics Database, MeSH C039936

Interactions in context:
- furegrelate inhibits the reaction [Doxorubicin results in increased secretion of IL1B protein] (PMID 8132220)

Effects on cell and tissue processes:
- [Indomethacin co-treated with furegrelate] promotes the reaction [Furosemide results in increased positive regulation of urine volume], in Urinary Tract (PMID 8261690)
- furegrelate inhibits the reaction [Mercuric Chloride promotes the reaction [Phenylephrine results in increased vasoconstriction]], in Aorta, Thoracic (PMID 31415774)
- furegrelate inhibits the reaction [Norepinephrine results in increased vasoconstriction], in Mesenteric Arteries (PMID 17562850)
- furegrelate results in decreased vasoconstriction, in Mesenteric Arteries (PMID 17562850)
